BAG5 (BCL2-associated athanogene 5)
Signalling relations curated in SPIKE. Organism: Homo sapiens.

- Member of: BAG (family)
- Interacts with: MAP3K3 (Y2H) [PMID 14743216, 17145710]; MAP3K1 (Y2H) [PMID 14743216, 17145710]; HSPA4 [PMID 15603737]